Left side:
- rhamnetin [rhamnetin-3-olate]: CHEBI:192706; formula C16H11O7, charge -1; SMILES COc1cc(O)c2c(=O)c([O-])c(-c3ccc(O)c(O)c3)oc2c1
- S-adenosyl-L-methionine [S-adenosyl-L-methionine zwitterion]: CHEBI:59789; formula C15H23N6O5S, charge 1; SMILES C[S+](CC[C@H]([NH3+])C(=O)[O-])C[C@H]1O[C@@H](n2cnc3c(N)ncnc32)[C@H](O)[C@@H]1O
Right side:
- 7,4'-O-dimethylquercetin [7,4'-O-dimethylquercetin 3-olate]: CHEBI:194068; formula C17H13O7, charge -1; SMILES COc1cc(O)c2c(=O)c([O-])c(-c3ccc(OC)c(O)c3)oc2c1
- S-adenosyl-L-homocysteine [S-adenosyl-L-homocysteine zwitterion]: CHEBI:57856; formula C14H20N6O5S, charge 0; SMILES Nc1ncnc2c1ncn2[C@@H]1O[C@H](CSCC[C@H]([NH3+])C(=O)[O-])[C@@H](O)[C@H]1O
- H(+) [hydron]: CHEBI:15378; formula H, charge 1; SMILES [H+]
Reaction SMILES (left to right): COC1=CC2=C(C(=O)C([O-])=C(C3=CC(O)=C(O)C=C3)O2)C(O)=C1.C[S+](CC[C@H]([NH3+])C(=O)[O-])C[C@H]1O[C@@H](N2C=NC3=C2N=CN=C3N)[C@H](O)[C@@H]1O>>COC1=CC2=C(C(=O)C([O-])=C(C3=CC(O)=C(OC)C=C3)O2)C(O)=C1.NC1=NC=NC2=C1N=CN2[C@@H]1O[C@H](CSCC[C@H]([NH3+])C(=O)[O-])[C@@H](O)[C@H]1O.[H+]
Status: approved, chemically balanced.

Enzymes curated in Swiss-Prot (2 proteins, 2 organisms):
- Solanum habrochaites (Wild tomato) (Lycopersicon hirsutum): MOMT2, Myricetin 7/4'-O-methyltransferase 2 (F2YTN5; physiological direction left-to-right; experimental; PMID:21343428)
- Solanum lycopersicum (Tomato) (Lycopersicon esculentum): MOMT2, Myricetin 7/4'-O-methyltransferase 2 (A0A3Q7GYG2; physiological direction left-to-right; by similarity)

Literature: PMID:21343428

These participants make up RHEA:74731: rhamnetin + S-adenosyl-L-methionine = 7,4'-O-dimethylquercetin + S-adenosyl-L-homocysteine + H(+)
Gene Ontology function: GO:0102448 rhamnetin 4'-O-methyltransferase activity
Cross-references: MetaCyc RXN-13934
Specific form of: a 4'-hydroxyflavanone + S-adenosyl-L-methionine = a 4'-methoxyflavanone + S-adenosyl-L-homocysteine + H(+) (RHEA:31743)
